jasmonic acid biosynthesis

Organisms with evidence: Zea mays, Arabidopsis thaliana, Solanum tuberosum
Source: PlantCyc 17.0

Identifier: PWY-735
Pathway class: Fatty Acid Derivative Biosynthesis; Jasmonate Biosynthesis
Expected taxonomic range: Embryophyta
References: PMID 11287667, 11607536, 10066616, 11607107, 1594598, 17085685, 17513307, 16963437

Summary:
Jasmonic acid (JA), its cyclic precursors and derivatives are collectively referred to as jasmonates (JAs). Jasmonates are important intracellular regulators mediating diverse developmental processes, such as seed germination, flower and fruit development, leaf abscission, and senescence [PMID 11607536]. In addition, jasmonates induce plant defense responses against a group of pathogens [PMID 10066616] and mechanical or herbivorous insect-driven wounding [PMID 1594598]. JA biosynthesis starts with the conversion of linolenate to 12-oxo-phytodienoate (OPDA) in the chloroplast, by sequential actions of lipoxygenase (LOX), allene oxide synthase (AOS) and allene oxide cyclase (AOC). OPDA once formed in the chloroplast needs to be transported into the peroxisome where it is reduced by OPDA reductase to give rise to 3-oxo-2(cis-2'-pentenyl)-cyclopentane-1-octanoate (OPC8). OPC8, in its CoA form, is converted to JA by shortening six carbons from the octanoate side chain via three cycles of beta oxidation. The final steps of JA synthesis is catalyzed by three core enzymes of the beta-oxidation cycle, acyl-CoA oxidase (ACX), multifunctional protein containing 2-trans-enoyl-CoA hydratase and 3-hydroxyacyl-CoA dehydrogenase activities, and 3-ketoacyl-CoA thiolase (KAT). JA biosynthesis is regulated at the transcriptional level. Strong correlation of gene expression of the Arabidopsis OPR3 (At2g06050) with 13-LOX (At1g72520, At1g17420), AOC (At3g25780), AOS (At5g42650) and OPCL1 (At1g20510) was reported in [PMID 16963437].

Steps:
1. dioxygen + α-linolenate => 13(S)-HpOTre (EC 1.13.11.12; RXN-1321)
   enzyme: linolenate 13S-lipoxygenase [Oryza sativa], encoded by RLL2; evidence: PMID 7508918. Note: This rice lipoxygenase introduced molecular oxygen exclusively at the C-13 position of linoleate and linolenate. Its gene expression in leaf was induced by the incompatible race of the rice blast fungus Magnaporthe grisea.
   enzyme: linolenate 13S-lipoxygenase [Arabidopsis thaliana], encoded by LOX2 (AT3G45140), LOX6 (AT1G67560); located in chloroplast; evidence: PMID 18949503, 17369372, 7567995. Note: The Arabidopsis genome has six predicted lipoxygenases. In vitro enzyme assay indicated that AtLOX-1 and AtLOX-5 are 9S-lipoxygenases which oxygenated both linoleate and linolenate with similar activities, whereas AtLOX-2, AtLOX-3, AtLOX-4 and AtLOX-6 are 13S-lipoxygenases with preferred activities towards linolenate. Gene expression analysis suggested a role in lateral root development for AtLOX-1 and ATLOX-5. The absence of wound-induced jasmonic acid accumulation in LOX2 antisense plants indicated LOX2 is required for jasmonic acid synthesis.
   enzyme: linolenate lipoxygenase [Zea mays], encoded by Zm00001d003533
   enzyme: linolenate 13-lipoxygenase [Solanum tuberosum], encoded by LOX3; evidence: PMID 8702864. Note: Three lipoxygenases have been characterized in potato. LOX1 is mainly expressed in roots and tuber, preferentially uses linoleate as substrate, and has a 9-LOX specific activity. LOX2 and LOX3, are mainly expressed in leaves, preferentially use linolenate as substrate, and have 13-LOX specific activities. Gene expression of both LOX2 and LOX3 were markedly increased upon wounding.
   enzyme: linolenate 13-lipoxygenase [Solanum tuberosum], encoded by LOX2; evidence: PMID 8702864. Note: Three major lipoxygenases have been characterized in potato. LOX1 is mainly expressed in roots and tuber, preferentially uses linoleate as substrate, and has a 9-LOX specific activity. LOX2 and LOX3, are mainly expressed in leaves, preferentially use linolenate as substrate, and have 13-LOX specific activities. Gene expression of both LOX2 and LOX3 were markedly increased upon wounding.
   enzyme: linolenate 13S-lipoxygenase [Arabidopsis thaliana], encoded by LOX3 (AT1G17420), LOX4 (AT1G72520); evidence: PMID 18949503, 17369372, 7567995. Note: The Arabidopsis genome has six predicted lipoxygenases. In vitro enzyme assay indicated that AtLOX-1 and AtLOX-5 are 9S-lipoxygenases which oxygenated both linoleate and linolenate with similar activities, whereas AtLOX-2, AtLOX-3, AtLOX-4 and AtLOX-6 are 13S-lipoxygenases with preferred activities towards linolenate. Gene expression analysis suggested a role in lateral root development for AtLOX-1 and ATLOX-5. The absence of wound-induced jasmonic acid accumulation in LOX2 antisense plants indicated LOX2 is required for jasmonic acid synthesis.
   enzyme: linoleate 13S-lipoxygenase [Zea mays], encoded by Zm00001d053675; located in plastid stroma
2. 13(S)-HpOTre => H2O + (9Z,13S,15Z)-12,13-epoxyoctadeca-9,11,15-trienoate (EC 4.2.1.92; RXN1F-19)
   enzyme: hydroperoxide dehydratase [Zea mays], encoded by Zm00001d048021
   enzyme: allene oxide synthase [Arabidopsis thaliana], encoded by CYP74A1 (AT5G42650); located in chloroplast; evidence: PMID 8756596, 12221977. Note: The AOS protein has a chloroplast target signal. Expression of AOS in E.coli and subsequent characterization proved its enzyme activity. AOS belongs to the CYP74 family of P450 monooxygenases. The CYP74 family does not require molecular oxygen nor NAD(P)H for the oxidation reaction. The carbon-oxygen bonds are formed by using hydroperoxide as both the substrate and the donor of oxygen.
3. (9Z,13S,15Z)-12,13-epoxyoctadeca-9,11,15-trienoate => (9S,13S,15Z)-12-oxophyto-10,15-dienoate (EC 5.3.99.6; ALLENE-OXIDE-CYCLASE-RXN)
   enzyme: allene oxide cyclase [Arabidopsis thaliana], gene not recorded; evidence: PMID 17085685. Note: Arabidopsis has a small gene family, containing 4 genes, of allene oxide cyclase. AOC2 has been shown to be highly expressed in plants and was described as the most active isoform. The amino acid Phe-85 contributes to substrate binding. The F85A mutant had a 50% reduction of enzyme activity. The AOC2 protein has been crystallized.
4. H+ + NADPH + (9S,13S,15Z)-12-oxophyto-10,15-dienoate => NADP+ + (9S,13S,15Z)-12-oxo-10,11-dihydrophyto-15-enoate (EC 1.3.1.42; 12-OXOPHYTODIENOATE-REDUCTASE-RXN)
   enzyme: 12-oxophytodienoate reductase [Arabidopsis thaliana], encoded by OPR3 (AT2G06050); evidence: PMID 10872231, 10973494. Note: Reduction of the 10,11-double bond in 12-oxophytodienoate (OPDA) is catalyzed by 12-oxophytodienoate reductase (OPR), a flavoprotein reductase. There are three isoenzymes in Arabidopsis, OPR1, OPR2 and OPR3. In vitro enzyme assay of recombinant proteins indicated that OPR1 and OPR2 preferentially catalyzed the reduction of the (9R,13R)-OPDA stereoisomer, whereas OPR3 highly effectively catalyzed the natural (9S,13S)-OPDA and is the isoenzyme relevant to JA biosynthesis. The opr3 mutant plants are sterile but can be rendered fertile by exogenous JA, providing genetic evidence that OPR3 is the only isoform of OPR capable of reducing the correct stereoisomer of OPDA to produce JA required for male gametophyte development. Gene expression of OPR3 was shown rapidly and transiently induced by touch, wind, wounding and UV-irradiation.
   enzyme: 12-oxophytodienoate reductase [Zea mays], encoded by Zm00001d032049, opr8 (Zm00001d050107)
   enzyme: 12-oxophytodienoate reductase [Arabidopsis thaliana], encoded by AT1G76680; evidence: PMID 10872231. Note: Although OPR1 can act on 12-oxophytodienoic acid in vitro, it is not expected to be involved in jasmonic acid biosynthesis based on it low activity with this substrate. OPR3 is expected to be the functional enzyme in this biochemical pathway.
5. (9S,13S,15Z)-12-oxo-10,11-dihydrophyto-15-enoate + coenzyme A + ATP => 3-oxo-2-(cis-2'-pentenyl)-cyclopentane-1-octanoyl-CoA + AMP + pyrophosphate (EC 6.2.1; RXN-10695)
   enzyme: 3-oxo-2-(2'-[Z]-pentenyl)cyclopentane-1-octanoate CoA ligase [Arabidopsis thaliana], encoded by OPCL1 (AT1G20510)
6. 3-oxo-2-(cis-2'-pentenyl)-cyclopentane-1-octanoyl-CoA + dioxygen => 3-oxo-2-(cis-2'-pentenyl)-cyclopentane-1-(E-octa-2-enoyl)-CoA + hydrogen peroxide (EC 1.3.3.6; RXN-10696)
   enzyme: OPC8 acyl-CoA oxidase [Arabidopsis thaliana], encoded by ACX5 (AT2G35690); evidence: PMID 1693398. Note: ACX5 has the capacity to act in the JA biosynthetic pathway in plants lacking "ACX1: however, it seems that this enzyme contributes little to JA biosynthesis in leaves under normal conditions because JA levels are not noticeably reduced in acx5 mutants.
   enzyme: OPC8 acyl-CoA oxidase [Arabidopsis thaliana], encoded by ACX1 (AT4G16760); located in peroxisome; evidence: PMID 15743450. Note: Arabidopsis thaliana has six acyl-CoA oxidase (ACX) genes. In vitro enzyme assays have determined substrate specificities for ACX1 (long chain), ACX2 (very-long chain), ACX3 (medium chain) and ACX4 (short chain). In vivo studies of enzyme activities using each ACX mutants confirmed in vitro results. In vivo, ACX1 is primarily responsible for C16-C20 substrates, ACX3 for C12 and C14, and ACX4 for C4 and C6. Expressing ACX1 in Escherichia coli followed by enzyme assay indicated that ACX1 is active with both medium- and long-chain acyl-CoAs. The activity with mono-unsaturated acyl-CoAs is slightly higher than with saturated. ACX1 showed maximum activity with C14-CoA. In vivo study of ACX1 mutant indicated ACX1 is primarily responsible for C16-C20 substrates. Genetic evidence indicated a role of ACX1 and ACX5 in jasmonic acid biosynthesis.
   enzyme: OPC8 acyl-CoA oxidase [Solanum lycopersicum], encoded by ACX1A; located in peroxisome; evidence: PMID 15722469. Note: While wild type tomato leaves exhibits a rapid and transient increase in JA accumulation in response to mechanical wounding, the ACX1A mutant produced little JA. It provided genetic evidence that ACX1A is required for the majority of wound-induced JA biosynthesis in leaves. The mutant was also compromised in wound-induced defense response. In vitro activity assay using recombinant ACX1A clearly demonstrated OPC8-CoA as a preferred substrate. In addition, OPDA was also metabolized by ACX1A.
7. 3-oxo-2-(cis-2'-pentenyl)-cyclopentane-1-(E-octa-2-enoyl)-CoA + H2O => 3-oxo-2-(cis-2'-pentenyl)-cyclopentane-1-(3R-hydroxyoctanoyl)-CoA (EC 4.2.1; RXN-10697)
   enzyme: OPC8-trans-2-enoyl-CoA hydratase [Arabidopsis thaliana], encoded by AIM1 (AT4G29010)
8. NAD+ + 3-oxo-2-(cis-2'-pentenyl)-cyclopentane-1-(3R-hydroxyoctanoyl)-CoA => NADH + H+ + 3-oxo-2-(cis-2'-pentenyl)-cyclopentane-1-(3-oxooctanoyl)-CoA (EC 1.1.1; RXN-10698)
   enzyme: OPC8-3-hydroxyacyl-CoA dehydrogenase [Arabidopsis thaliana], encoded by AIM1 (AT4G29010)
9. 3-oxo-2-(cis-2'-pentenyl)-cyclopentane-1-(3-oxooctanoyl)-CoA + coenzyme A => 3-oxo-2-(cis-2'-pentenyl)-cyclopentane-1-hexanoyl-CoA + acetyl-CoA (EC 2.3.1.16; RXN-10699)
   enzyme: OPC8-3-ketoacyl-CoA thiolase [Arabidopsis thaliana], encoded by KAT2 (AT2G33150); located in mitochondrion, peroxisome
10. 3-oxo-2-(cis-2'-pentenyl)-cyclopentane-1-hexanoyl-CoA + dioxygen => 3-oxo-2-(cis-2'-pentenyl)-cyclopentane-1-(E-hexa-2-enoyl)-CoA + hydrogen peroxide (EC 1.3.3.6; RXN-10706)
   enzyme: OPC6 acyl-CoA oxidase [Arabidopsis thaliana], encoded by ACX5 (AT2G35690); evidence: PMID 1693398. Note: ACX5 has the capacity to act in the JA biosynthetic pathway in plants lacking "ACX1: however, it seems that this enzyme contributes little to JA biosynthesis in leaves under normal conditions because JA levels are not noticeably reduced in acx5 mutants.
   enzyme: OPC6 acyl-CoA oxidase [Arabidopsis thaliana], encoded by ACX1 (AT4G16760); located in peroxisome; evidence: PMID 15743450. Note: Arabidopsis thaliana has six acyl-CoA oxidase (ACX) genes. In vitro enzyme assays have determined substrate specificities for ACX1 (long chain), ACX2 (very-long chain), ACX3 (medium chain) and ACX4 (short chain). In vivo studies of enzyme activities using each ACX mutants confirmed in vitro results. In vivo, ACX1 is primarily responsible for C16-C20 substrates, ACX3 for C12 and C14, and ACX4 for C4 and C6. Expressing ACX1 in Escherichia coli followed by enzyme assay indicated that ACX1 is active with both medium- and long-chain acyl-CoAs. The activity with mono-unsaturated acyl-CoAs is slightly higher than with saturated. ACX1 showed maximum activity with C14-CoA. In vivo study of ACX1 mutant indicated ACX1 is primarily responsible for C16-C20 substrates. Genetic evidence indicated a role of ACX1 and ACX5 in jasmonic acid biosynthesis.
   enzyme: OPC6 acyl-CoA oxidase [Solanum lycopersicum], encoded by ACX1A; located in peroxisome; evidence: PMID 15722469. Note: While wild type tomato leaves exhibits a rapid and transient increase in JA accumulation in response to mechanical wounding, the ACX1A mutant produced little JA. It provided genetic evidence that ACX1A is required for the majority of wound-induced JA biosynthesis in leaves. The mutant was also compromised in wound-induced defense response. In vitro activity assay using recombinant ACX1A clearly demonstrated OPC8-CoA as a preferred substrate. In addition, OPDA was also metabolized by ACX1A.
11. 3-oxo-2-(cis-2'-pentenyl)-cyclopentane-1-(E-hexa-2-enoyl)-CoA + H2O => 3-oxo-2-(cis-2'-pentenyl)-cyclopentane-1-(3R-hydroxyhexanoyl)-CoA (EC 4.2.1; RXN-10704)
   enzyme: OPC6-trans-2-enoyl-CoA hydratase [Arabidopsis thaliana], encoded by AIM1 (AT4G29010)
12. NAD+ + 3-oxo-2-(cis-2'-pentenyl)-cyclopentane-1-(3R-hydroxyhexanoyl)-CoA => NADH + H+ + 3-oxo-2-(cis-2'-pentenyl)-cyclopentane-1-(3-oxohexanoyl)-CoA (EC 1.1.1; RXN-10702)
   enzyme: OPC6-3-hydroxyacyl-CoA dehydrogenase [Arabidopsis thaliana], encoded by AIM1 (AT4G29010)
13. 3-oxo-2-(cis-2'-pentenyl)-cyclopentane-1-(3-oxohexanoyl)-CoA + coenzyme A => 3-oxo-2-(cis-2'-pentenyl)-cyclopentane-1-butanoyl-CoA + acetyl-CoA (EC 2.3.1.16; RXN-10700)
   enzyme: OPC6-3-ketoacyl-CoA thiolase [Arabidopsis thaliana], encoded by KAT2 (AT2G33150); located in mitochondrion, peroxisome
14. 3-oxo-2-(cis-2'-pentenyl)-cyclopentane-1-butanoyl-CoA + dioxygen => 3-oxo-2-(cis-2'-pentenyl)-cyclopentane-1-(E-buta-2-enoyl)-CoA + hydrogen peroxide (EC 1.3.3.6; RXN-10707)
   enzyme: OPC4 acyl-CoA oxidase [Solanum lycopersicum], encoded by ACX1A; located in peroxisome; evidence: PMID 15722469. Note: While wild type tomato leaves exhibits a rapid and transient increase in JA accumulation in response to mechanical wounding, the ACX1A mutant produced little JA. It provided genetic evidence that ACX1A is required for the majority of wound-induced JA biosynthesis in leaves. The mutant was also compromised in wound-induced defense response. In vitro activity assay using recombinant ACX1A clearly demonstrated OPC8-CoA as a preferred substrate. In addition, OPDA was also metabolized by ACX1A.
15. 3-oxo-2-(cis-2'-pentenyl)-cyclopentane-1-(E-buta-2-enoyl)-CoA + H2O => 3-oxo-2-(cis-2'-pentenyl)-cyclopentane-1-(3R-hydroxybutanoyl)-CoA (EC 4.2.1; RXN-10705)
   enzyme: OPC4-trans-2-enoyl-CoA hydratase [Arabidopsis thaliana], encoded by AIM1 (AT4G29010)
16. NAD+ + 3-oxo-2-(cis-2'-pentenyl)-cyclopentane-1-(3R-hydroxybutanoyl)-CoA => NADH + H+ + 3-oxo-2-(cis-2'-pentenyl)-cyclopentane-1-(3-oxobutanoyl)-CoA (EC 1.1.1; RXN-10703)
   enzyme: OPC4-3-hydroxyacyl-CoA dehydrogenase [Arabidopsis thaliana], encoded by AIM1 (AT4G29010)
17. 3-oxo-2-(cis-2'-pentenyl)-cyclopentane-1-(3-oxobutanoyl)-CoA + coenzyme A => (+)-7-epi-jasmonoyl-CoA + acetyl-CoA (EC 2.3.1.16; RXN-10701)
   enzyme: OPC4-3-ketoacyl-CoA thiolase [Arabidopsis thaliana], encoded by KAT2 (AT2G33150); located in mitochondrion, peroxisome
18. (+)-7-epi-jasmonoyl-CoA + H2O => H+ + (+)-7-epi-jasmonate + coenzyme A (EC 3.1.2.20; RXN-10708)
   no enzyme is linked to this step in the database
19. (+)-7-epi-jasmonate <=> (-)-jasmonate (RXN-745; spontaneous)

Genes (19): RLL2, LOX2, Zm00001d003533, LOX3, Zm00001d053675, LOX4, LOX6, Zm00001d048021, CYP74A1, OPR3, Zm00001d032049, AT1G76680, opr8, OPCL1, ACX5, ACX1, ACX1A, AIM1, KAT2
